Organism: Pasteurella multocida (strain Pm70)

Member: GTP 3',8-cyclase, gene moaA (PM0625), UniProt Q9CN21, EC 4.1.99.22
  GTP + AH2 + S-adenosyl-L-methionine = (8S)-3',8-cyclo-7,8-dihydroguanosine 5'-triphosphate + 5'-deoxyadenosine + L-methionine + A + H(+) [RHEA:49576]
  Cofactors: [4Fe-4S] cluster
  Evidence for the pathway: by sequence model
Member: Cyclic pyranopterin monophosphate synthase, gene moaC (PM0624), UniProt Q9CN22, EC 4.6.1.17
  (8S)-3',8-cyclo-7,8-dihydroguanosine 5'-triphosphate = cyclic pyranopterin phosphate + diphosphate [RHEA:49580]
  Evidence for the pathway: by sequence model
Member: Molybdopterin synthase catalytic subunit, gene moaE (PM0622), UniProt Q9CN24, EC 2.8.1.12
  2 [molybdopterin-synthase sulfur-carrier protein]-C-terminal-Gly-aminoethanethioate + cyclic pyranopterin phosphate + H2O = molybdopterin + 2 [molybdopterin-synthase sulfur-carrier protein]-C-terminal Gly-Gly + 2 H(+) [RHEA:26333]

Pathway: molybdopterin biosynthesis (cofactor biosynthesis) in Pasteurella multocida (strain Pm70).
